Organism: Vibrio cholerae O1 biovar eltor str. N16961
Source: RegPrecise 3
Regulator type: Transcription factor
Size: 2 genes in 1 operons
Method: comparative genomics reconstruction; positions are relative to the first gene's start codon

Regulated operons:
- PF01654-PF02322. Site: ATCTGTTCTATTTTT-(9)-AACTGTTCTAGTTCT at -99 (score 9.1). Genes: PF01654 (VCA0872): Cytochrome d ubiquinol oxidase subunit I (EC 1.10.3.-); PF02322 (VCA0873): Cytochrome d ubiquinol oxidase subunit II (EC 1.10.3.-).

Regulon: YdcR regulon
Regulator family: GntR/MocR
Regulator locus tag: VCA0871
Regulog: YdcR - Vibrionales
